One subsystem of Pseudomonas aeruginosa UCBPP-PA14 (BioModels MODEL2106110001), a genome-scale metabolic model of Pseudomonas aeruginosa UCBPP-PA14: 8 reactions and 12 genes.

reaction | equation | compartment | EC | gene rule | PMID
3-isopropylmalate dehydrogenase 2 | NAD + 3-Isopropylmalate → NADH + CO2 + 4MOP | cytosol | 1.1.1.85 | leuB | -
isoleucine dehydrogenase | H2O + NAD + L-Isoleucine ⇌ NADH + NH3 + H+ + (R)-2-Oxo-3-methylpentanoate | cytosol | 1.4.1.9 | ldh | -
valine dehydrogenase | H2O + NAD + L-Valine ⇌ NADH + NH3 + H+ + 3-Methyl-2-oxobutanoate | cytosol | 1.4.1.-, 1.4.1.23, 1.4.1.9 | ldh | -
2-isopropylmalate synthase | H2O + Acetyl-CoA + 3-Methyl-2-oxobutanoate → CoA + H+ + 2-Isopropylmalate | cytosol | 2.3.3.13, 4.1.3.12 | PA14_48570 or leuA | -
2-isopropylmalate hydratase | 2-Isopropylmalate ⇌ H2O + 2-Isopropylmaleate | cytosol | 4.2.1.33 | leuC and leuD | -
3-isopropylmalate dehydratase | 3-Isopropylmalate ⇌ H2O + 2-Isopropylmaleate | cytosol | 4.2.1.33 | leuC and leuD | -
ketol-acid reductoisomerase (2-Acetolactate) | NADPH + H+ + 2-Aceto-2-hydroxybutanoate ⇌ NADP + 2,3-Dihydroxy-3-methylvalerate | cytosol | 1.1.1.86 | ilvC | -
L-threonine deaminase | L-Threonine → NH3 + 2-Oxobutyrate | cytosol | 4.3.1.19 | sdaB or sdaA or ilvA1 or (PA14_29410 and PA14_29410) or ilvA2 or ilvA1 or ilvA2 | -

Subsystem: Valine, leucine and isoleucine biosynthesis